MNXR130353: reaction in the MetaNetX namespace

Reaction: Gentamicin B phosphate + ADP = ATP + Gentamicin B
Not balanced or not checked.
EC numbers: 2.7.1

The same reaction in each source database:
- SABIO-RK 11255: ATP + Gentamicin B = ADP + Gentamicin B phosphate
